Peptidoglycan biosynthesis in Mycobacterium bovis (strain ATCC BAA-935 / AF2122/97)

Class: Cell wall biogenesis

Member: L,D-transpeptidase Mb0493, gene BQ2027_MB0493, UniProt P64704, EC 2.3.2.-
  Function: Generates 3->3 cross-links in peptidoglycan, catalyzing the cleavage of the mDap(3)-D-Ala(4) bond of a tetrapeptide donor stem and the formation of a bond between the carbonyl of mDap(3) of the donor stem and the side chain of mDap(3) of the acceptor stem. Is specific for donor substrates containing a stem tetrapeptide since it cannot use pentapeptide stems (By similarity).
Member: D-alanine--D-alanine ligase, gene ddl (BQ2027_MB3005C), UniProt Q7TXH9, EC 6.3.2.4
  2 D-alanine + ATP = D-alanyl-D-alanine + ADP + phosphate + H(+) [RHEA:11224]
  Cofactors: Mg(2+), Mn(2+)
  Location: Cytoplasm
  Evidence for the pathway: by sequence model
Member: Probable peptidoglycan glycosyltransferase FtsW, gene ftsW (BQ2027_MB2178C), UniProt P63763, EC 2.4.99.28
  [GlcNAc-(1->4)-Mur2Ac(oyl-L-Ala-gamma-D-Glu-L-Lys-D-Ala-D-Ala)](n)-di-trans,octa-cis-undecaprenyl diphosphate + beta-D-GlcNAc-(1->4)-Mur2Ac(oyl-L-Ala-gamma-D-Glu-L-Lys-D-Ala-D-Ala)-di-trans,octa-cis-undecaprenyl diphosphate = [GlcNAc-(1->4)-Mur2Ac(oyl-L-Ala-gamma-D-Glu-L-Lys-D-Ala-D-Ala)](n+1)-di-trans,octa-cis-undecaprenyl diphosphate + di-trans,octa-cis-undecaprenyl diphosphate + H(+) [RHEA:23708]
  Location: Cell membrane; Multi-pass membrane protein
  Function: Peptidoglycan polymerase that is essential for cell division.
  Evidence for the pathway: by similarity
Member: Phospho-N-acetylmuramoyl-pentapeptide-transferase, gene mraY (BQ2027_MB2180C), UniProt P64260, EC 2.7.8.13
  UDP-N-acetyl-alpha-D-muramoyl-L-alanyl-gamma-D-glutamyl-meso-2,6-diaminopimeloyl-D-alanyl-D-alanine + di-trans,octa-cis-undecaprenyl phosphate = di-trans,octa-cis-undecaprenyl diphospho-N-acetyl-alpha-D-muramoyl-L-alanyl-D-glutamyl-meso-2,6-diaminopimeloyl-D-alanyl-D-alanine + UMP [RHEA:28386]
  Cofactors: Mg(2+)
  Location: Cell membrane; Multi-pass membrane protein
  Evidence for the pathway: by sequence model
Member: UDP-N-acetylglucosamine 1-carboxyvinyltransferase, gene murA (BQ2027_MB1348), UniProt P0A5L3, EC 2.5.1.7
  phosphoenolpyruvate + UDP-N-acetyl-alpha-D-glucosamine = UDP-N-acetyl-3-O-(1-carboxyvinyl)-alpha-D-glucosamine + phosphate [RHEA:18681]
  Location: Cytoplasm
  Evidence for the pathway: by sequence model
Member: UDP-N-acetylenolpyruvoylglucosamine reductase, gene murB (BQ2027_MB0492), UniProt P65461, EC 1.3.1.98
  UDP-N-acetyl-alpha-D-muramate + NADP(+) = UDP-N-acetyl-3-O-(1-carboxyvinyl)-alpha-D-glucosamine + NADPH + H(+) [RHEA:12248]
  Cofactors: FAD
  Location: Cytoplasm
  Function: Cell wall formation.
Member: UDP-N-acetylmuramate--L-alanine ligase, gene murC (BQ2027_MB2176C), UniProt P65473, EC 6.3.2.8
  UDP-N-acetyl-alpha-D-muramate + L-alanine + ATP = UDP-N-acetyl-alpha-D-muramoyl-L-alanine + ADP + phosphate + H(+) [RHEA:23372]
  Location: Cytoplasm
  Evidence for the pathway: by sequence model
Member: UDP-N-acetylmuramoylalanine--D-glutamate ligase, gene murD (BQ2027_MB2179C), UniProt Q7VEP7, EC 6.3.2.9
  UDP-N-acetyl-alpha-D-muramoyl-L-alanine + D-glutamate + ATP = UDP-N-acetyl-alpha-D-muramoyl-L-alanyl-D-glutamate + ADP + phosphate + H(+) [RHEA:16429]
  Location: Cytoplasm
  Function: Cell wall formation. Catalyzes the addition of glutamate to the nucleotide precursor UDP-N-acetylmuramoyl-L-alanine (UMA).
  Evidence for the pathway: by sequence model
Member: UDP-N-acetylmuramoyl-L-alanyl-D-glutamate--2,6-diaminopimelate ligase, gene murE (BQ2027_MB2182C), UniProt P65478, EC 6.3.2.13
  UDP-N-acetyl-alpha-D-muramoyl-L-alanyl-D-glutamate + meso-2,6-diaminopimelate + ATP = UDP-N-acetyl-alpha-D-muramoyl-L-alanyl-gamma-D-glutamyl-meso-2,6-diaminopimelate + ADP + phosphate + H(+) [RHEA:23676]
  Cofactors: Mg(2+)
  Location: Cytoplasm
  Function: Catalyzes the addition of meso-diaminopimelic acid to the nucleotide precursor UDP-N-acetylmuramoyl-L-alanyl-D-glutamate (UMAG) in the biosynthesis of bacterial cell-wall peptidoglycan.
  Evidence for the pathway: by sequence model
Member: UDP-N-acetylmuramoyl-tripeptide--D-alanyl-D-alanine ligase, gene murF (BQ2027_MB2181C), UniProt P0A5L5, EC 6.3.2.10
  D-alanyl-D-alanine + UDP-N-acetyl-alpha-D-muramoyl-L-alanyl-gamma-D-glutamyl-meso-2,6-diaminopimelate + ATP = UDP-N-acetyl-alpha-D-muramoyl-L-alanyl-gamma-D-glutamyl-meso-2,6-diaminopimeloyl-D-alanyl-D-alanine + ADP + phosphate + H(+) [RHEA:28374]
  Location: Cytoplasm
  Function: Involved in cell wall formation. Catalyzes the final step in the synthesis of UDP-N-acetylmuramoyl-pentapeptide, the precursor of murein.
  Evidence for the pathway: by sequence model
Member: UDP-N-acetylglucosamine--N-acetylmuramyl-(pentapeptide) pyrophosphoryl-undecaprenol N-acetylglucosamine transferase, gene murG (BQ2027_MB2177C), UniProt Q7VEP8, EC 2.4.1.227
  di-trans,octa-cis-undecaprenyl diphospho-N-acetyl-alpha-D-muramoyl-L-alanyl-D-glutamyl-meso-2,6-diaminopimeloyl-D-alanyl-D-alanine + UDP-N-acetyl-alpha-D-glucosamine = di-trans,octa-cis-undecaprenyl diphospho-[N-acetyl-alpha-D-glucosaminyl-(1->4)]-N-acetyl-alpha-D-muramoyl-L-alanyl-D-glutamyl-meso-2,6-diaminopimeloyl-D-alanyl-D-alanine + UDP + H(+) [RHEA:31227]
  Location: Cell membrane; Peripheral membrane protein; Cytoplasmic side
  Function: Cell wall formation. Catalyzes the transfer of a GlcNAc subunit on undecaprenyl-pyrophosphoryl-MurNAc-pentapeptide (lipid intermediate I) to form undecaprenyl-pyrophosphoryl-MurNAc-(pentapeptide)GlcNAc (lipid intermediate II).
  Evidence for the pathway: by sequence model
Member: Glutamate racemase, gene murI (BQ2027_MB1373), UniProt P63636, EC 5.1.1.3
  L-glutamate = D-glutamate [RHEA:12813]
  Function: Provides the (R)-glutamate required for cell wall biosynthesis.
  Evidence for the pathway: by sequence model
Member: Peptidoglycan editing factor PgeF, gene pgeF (BQ2027_MB2173C), UniProt P67257, EC 3.5.-.-
  Cofactors: Cu(2+), Zn(2+)
  Location: Cytoplasm
  Function: Proofreading amidase that contributes to the maintenance of cell wall composition and integrity (By similarity). It prevents the mis-incorporation of both L-serine and glycine containing precursors into the peptidoglycan (PG) sacculi (By similarity). Acts by hydrolyzing UDP-N-acetylmuramoyl-L-serine (UDP-MurNAc-L-Ser) to release L-serine and UDP-N-acetylmuramoyl-glycine (UDP-MurNAc-Gly) to release glycine, thereby preventing the mis-incorporation of these amino acids into the PG and ensuring that only the correct PG precursor, UDP-MurNAc-L-Ala, is incorporated (By similarity).
  Evidence for the pathway: by similarity
Member: Peptidoglycan glycosyltransferase RodA, gene rodA (BQ2027_MB0017C), UniProt P63761, EC 2.4.99.28
  [GlcNAc-(1->4)-Mur2Ac(oyl-L-Ala-gamma-D-Glu-L-Lys-D-Ala-D-Ala)](n)-di-trans,octa-cis-undecaprenyl diphosphate + beta-D-GlcNAc-(1->4)-Mur2Ac(oyl-L-Ala-gamma-D-Glu-L-Lys-D-Ala-D-Ala)-di-trans,octa-cis-undecaprenyl diphosphate = [GlcNAc-(1->4)-Mur2Ac(oyl-L-Ala-gamma-D-Glu-L-Lys-D-Ala-D-Ala)](n+1)-di-trans,octa-cis-undecaprenyl diphosphate + di-trans,octa-cis-undecaprenyl diphosphate + H(+) [RHEA:23708]
  Location: Cell inner membrane; Multi-pass membrane protein
  Evidence for the pathway: by similarity
